Candidate Homo sapiens genes, from OCR of the figure and alias matching: IL1B, HGF, TNF, SFRP2, DKK1

Caption: Cytokine-mediated bone remodeling. The adhesion of plasma cells to stromal cells increases the regulation of IL6 with the activation of osteoclasts. The Wnt/DKK1 pathway is overexpressed in MM-associated lytic lesions. IL-3, IL-7, sFRP-2, and Runx2 are involved in bone formation; HGF and TGF-β act in bone remodeling. Wnt signaling stimulates osteoblasts’ (OB) differentiation. Blockade of this pathway through DKK1 inhibits OB formation. Wnt signaling upregulates RANKL expression from OB precursors, resulting in increased osteoclastic activity and bone resorption. Activation of Wnt pathway increases OPG production from OB which in turn downregulates RANKL-driven osteoclastogenesis. MIP-1α, produced by MM PC, promotes the proliferation and differentiation of osteoclast maturation. MM cells inhibit the osteoblastic activity through inhibitory factors and reduced production of cytokines.
Paper: Pathways of Angiogenic and Inflammatory Cytokines in Multiple Myeloma: Role in Plasma Cell Clonal Expansion and Drug Resistance. Assunta Melaccio, et al. J Clin Med. 2022 Nov;11(21):6491. PMC9658666, F2
Pathway figure: Pathways of Angiogenic and Inflammatory Cytokines in Multiple Myeloma: Role in Plasma Cell Clonal Expansion and Drug Resistance
